# Cancer of Neck
Organism: Homo sapiens
Source: DisGeNet, disease

Members (25):
- APOBEC3B, AREG, BAP1, BCL2, BCL2L1, CEBPA, CSF3, DPYD, EGFR, FAT1, GPX1, GRP, MAL, MAPK1, MAPK3, PRAME, RAD51, RARB, STAT6, TGFA, TP63, TYMS, UROD, VEGFA, XRCC3